Organism: Bacillus subtilis 168
Source: DBTBS 4.1

Genes
Genes Synonyms Direction Genome position Function COG ID
yhcO
+ 989712..990680

 
yhcP
+ 989397..990014

 

Operon evidence: Genome analysis; downstream gene is on the opposite strand
Reference:

Promoters

Binding factor Regulation Location Absolute position Binding seq.(cis-element) Experimental evidence
SigE Promoter -39:+11 989634..989683 AATGACACACTGCGAACTCAGGCTGCATAGAGTAAAAATAAAAAGGTACA Eichenberger P, et al. (2004): Race-PCR
SigK Promoter -39:+11 989634..989683 AATGACACACTGCGAACTCAGGCTGCATAGAGTAAAAATAAAAAGGTACA Eichenberger P, et al. (2004): Race-PCR

Terminator

Terminator sequence Absolute position Position from stop codon Free energy [kcal/mol] Downstream of
AATGAATTTCGCAGCTGTTCCATATCCTGCGCATCAAGCTGAGGAACCTGGTAATAGCCGTGTTTGTTTTGGTATAG
          >>>>>>>>>>>>>>>>>>>>>>     <<<<<<<<<<<<<<<<<<<<<<<<
990686..990736
6..56
-20.9
yhcO

Regulated operon: yhcOP
